Target family: 3B. Estrogen-related receptors
Class: nuclear hormone receptor

Members:
1. Estrogen-related receptor-α: ESRRA (estrogen related receptor alpha)
2. Estrogen-related receptor-β: ESRRB (estrogen related receptor beta)
3. Estrogen-related receptor-γ: ESRRG (estrogen related receptor gamma)